RHOT1: pathway-derived functional interactions
Reactome functional interaction network. Organism: Homo sapiens.

RHOT1 is acted on by [catalysis] RAP1GDS1.
RHOT1 is functionally linked, without direction, to [same complex, shared input] MYO19, TRAK1, TRAK2.
RHOT1 is functionally linked, without direction, to [same complex] USP30.